Ortholog: CylL-S protein
KEGG ortholog K20384
Symbol: cylLS

## Pathways
Quorum sensing (map02024)

## References
Gilmore MS et al. Genetic structure of the Enterococcus faecalis plasmid pAD1-encoded cytolytic toxin system and its relationship to lantibiotic determinants. J Bacteriol 176:7335-44 (1994) PMID:7961506
